EC 1.1.3.39: nucleoside oxidase (H2O2-forming)

Class: Oxidoreductases (EC 1.-.-.-) > Acting on the CH-OH group of donors (EC 1.1.-.-) > With oxygen as acceptor (EC 1.1.3.-)
Reaction catalysed:
- adenosine + 2 O2 + H2O = 9-riburonosyladenine + 2 H2O2 + H(+)
Rhea reactions: adenosine + 2 O2 + H2O = 9-riburonosyladenine + 2 H2O2 + H(+) (RHEA:15489)
Comments:
- Other purine and pyrimidine nucleosides (as well as 2'-deoxyribonucleosides and arabinosides) are substrates, but ribose and nucleotides are not substrates.
- The 5'-dehydro nucleoside is being released from the enzyme to serve as substrate for the second reaction.
- Differs from EC 1.1.3.28 as it produces hydrogen peroxide rather than water.
